# The Archaeocin/Halocin C8 (HalC8) Family (TC 9.A.45)

Transporter Classification Database family. Class 9: Incompletely Characterized Transport Systems; subclass 9.A: Recognized transporters of unknown biochemical mechanism. 2 transport systems.

9.A.45.1.1  Pre-protein C8 of 283 aas (Besse et al. 2015).
Example: C8 protein of Halobacterium sp. (strain AS7092)
Substrates: molecule
Protein: proC8 (P83716) - Pre-protein-C8 - Halobacterium sp. (strain AS7092) - 1 TMS - Cell membrane

9.A.45.1.2  Halocin C8 of 305 aas
Example: HalC8 of Haloferax volcanii (Halobacterium volcanii)
Substrates: molecule
Protein: HVO_RS03245 (D4GQY8) - Halocin C8 (TBD) - Haloferax volcanii (strain ATCC 29605 / DSM 3757 / JCM 8879 / NBRC 14742 / NCIMB 2012 / VKM B-1768 / DS2) - 1 TMS